TYMS
Organism: Homo sapiens
Identifier: P04818
Protein name: Thymidylate synthase

Regulation collected from pathway and interaction resources:
CSNK2A1 (Casein kinase II subunit alpha) acts on TYMS [PhosphoSite, iPTMnet; PMID 20199796, 20430630]
E2F3 (Transcription factor E2F3) activates TYMS [ACSN, Wang; PMID 10733529, 15574595]
Signalling regulators without a cited paper, each inhibits TYMS: CCN1, KCNMB2, PPP1CA, PPP3CA, PRKG1 [KEGG]; SALL1 [Wang]
Signalling regulators without a cited paper, each acts on TYMS: CSNK2A2 [PhosphoSite, iPTMnet]
Signalling regulators without a cited paper, each activates TYMS: ERBB2, IFNG, TFDP1, TFDP2 [Wang]; HTR2A, PRKACA, PRKCA [KEGG]
E2F1 (Transcription factor E2F1) induces transcription of TYMS [ARACNe-GTEx, ENCODE-proximal, ExTRI, GEREDB, NTNU.Curated, SIGNOR, TRRUST, DoRothEA confidence A; PMID 10914714, 14618416, 14679120, 14726656, 15280655, 7623816, 9748140]
TFCP2 (Alpha-globin transcription factor CP2) induces transcription of TYMS [ExTRI, GEREDB, GOA, NTNU.Curated, TRRUST, DoRothEA confidence D; PMID 10970859, 12089154, 16973241, 19622726]
SP1 (Transcription factor Sp1) induces transcription of TYMS [DoRothEA-A, ExTRI, HTRI, HTRIdb, NTNU.Curated, TRRUST, DoRothEA confidence A; PMID 10875244, 11855856, 9218479]
MYC (Myc proto-oncogene protein) induces transcription of TYMS [DoRothEA-A, HTRI, HTRIdb, RegNetwork, SIGNOR, TFactS, TRED, DoRothEA confidence A; PMID 12747840, 18677108]
TP53 (Cellular tumor antigen p53) represses transcription of TYMS [ExTRI, GEREDB, PAZAR, RegNetwork, TRED, TRRUST, DoRothEA confidence A; PMID 21351099, 9260894]
CHD8 (ATP-dependent chromatin remodeler CHD8) induces transcription of TYMS [SIGNOR, TRRUST; PMID 19255092]
E2F4 (Transcription factor E2F4) induces transcription of TYMS [DoRothEA-A, HTRI, HTRIdb, PAZAR, ReMap, RegNetwork, TRED, DoRothEA confidence A; PMID 11799066]
ESR1 (Estrogen receptor) induces transcription of TYMS [DoRothEA-A, HTRI, HTRIdb, TRRUST, DoRothEA confidence A; PMID 10875244]
NFE2 (Transcription factor NF-E2 45 kDa subunit) induces transcription of TYMS [ExTRI, NTNU.Curated; PMID 8920981]
TFDP1 (Transcription factor Dp-1) induces transcription of TYMS [ARACNe-GTEx, SIGNOR, TRRUST, DoRothEA confidence A; PMID 14618416]
USF1 (Upstream stimulatory factor 1) induces transcription of TYMS [RegNetwork, TRED, TRRUST, DoRothEA confidence A; PMID 12782596]
YBX1 (Y-box-binding protein 1) represses transcription of TYMS [SIGNOR, TRRUST, DoRothEA confidence D; PMID 17072343]
hsa-miR-196a-5p targets the mRNA of TYMS [miRTarBase; PMID 24681820]
hsa-miR-197 targets the mRNA of TYMS [miRTarBase; PMID 35003215]
hsa-miR-203a-3p targets the mRNA of TYMS [miRTarBase; PMID 25482885]
hsa-miR-433-3p targets the mRNA of TYMS [miRTarBase; PMID 23915286]
Small molecules without a cited paper, each acts on TYMS: 126941, 135410875, 2733526, 30323, 3385, 36462, 5386, 5743, 5746, 5865, 5978, 60700, 60838, 60953, 6253, 9444 [CancerDrugsDB]
Phosphorylation at Ser124 by CSNK2A1 [PhosphoSite]; CSNK2A2 [PhosphoSite]
Binding partners, no direction known: TYMS [HINT, HPRD; PMID 11316879, 11329255, 11697906, 18370400, 20151707, 21206062, 21795601, 25423174, 27010513, 28580921, 28634233, 30935102, 30959951, 30987202, 31172516, 31536894, 33923290, 36475542, 8845352]

Intercellular roles and location: intracellular, receptor